A drug group

Class
Neuropsychiatric agent
DG03200  Antipsychotic agent
DG01905  Phenothiazine antipsychotics

Name of this drug group: Mesoridazine
KEGG drug group DG00883

Members
D02671  Mesoridazine (USAN/INN)
D00795  Mesoridazine besylate (USP)

Comment
ATC code: N05AC03
